# KDO2-lipid A 1-(2-aminoethyl diphosphate)
KEGG compound C21461

[Properties]
Formula: C112H208N3O42P3
Exact mass: 2360.3445
Mol weight: 2361.76

[Reactions]
Phosphatidylethanolamine + KDO2-lipid A <=> Diacylglycerol + KDO2-lipid A 1-(2-aminoethyl diphosphate) (R11555, EC 2.7.8.43)
Phosphatidylethanolamine + KDO2-lipid A 1-(2-aminoethyl diphosphate) <=> Diacylglycerol + KDO2-lipid A 1,4'-bis(2-aminoethyl diphosphate) (R11557, EC 2.7.8.43)

[Pathways]
Lipopolysaccharide biosynthesis (map00540)

[Classification]
Lipids > SL  Saccharolipids > SL02 Acylaminosugar glycans

[Cross-references]
PubChem: 329728084
